An enzyme

Reaction
acetyl-CoA + (3Z)-hex-3-en-1-ol = CoA + (3Z)-hex-3-en-1-yl acetate

Reactions in KEGG
Acetyl-CoA + 3-Hexenol <=> (3Z)-Hex-3-en-1-yl acetate + CoA (R09631)

Substrates
acetyl-CoA; (3Z)-hex-3-en-1-ol

Products
CoA; (3Z)-hex-3-en-1-yl acetate

Pathways
alpha-Linolenic acid metabolism (map00592)
Biosynthesis of secondary metabolites (map01110)

The enzyme described above: (Z)-3-hexen-1-ol acetyltransferase
EC 2.3.1.195
Class: Transferases > Acyltransferases > Transferring groups other than aminoacyl groups
Systematic name: acetyl-CoA:(3Z)-hex-3-en-1-ol acetyltransferase
Also called: CHAT; At3g03480

Comment
The enzyme is resonsible for the production of (3Z)-hex-3-en-1-yl acetate, the major volatile compound released upon mechanical wounding of the leaves of Arabidopsis thaliana [1].

Orthologs
(Z)-3-hexen-1-ol acetyltransferase (CHAT, K18858): Arabidopsis CHAT

History
EC 2.3.1.195 created 2011

References
D'Auria JC et al. Characterization of a BAHD acyltransferase responsible for producing the green leaf volatile (Z)-3-hexen-1-yl acetate in Arabidopsis thaliana. Plant J 49:194-207 (2007) PMID:17163881
D'Auria JC et al. Characterization of an acyltransferase capable of synthesizing benzylbenzoate and other volatile esters in flowers and damaged leaves of Clarkia breweri. Plant Physiol 130:466-76 (2002) PMID:12226525
